Samd11 (MGI:MGI:2446220)
Organism: Mus musculus
Type: Gene Ontology causal activity model

Annotated activities:
- Samd11 has PH domain binding [PMID 16539743]
- Samd11 has SAM domain binding [PMID 16539743]
- Samd11 has identical protein binding [PMID 16539743]
- Samd11 acts causally upstream of or within negative regulation of transcription by RNA polymerase II [PMID 16539743]
Other statements:
- Samd11 (located in nucleus) [PMID 16539743]